# GulR - Rhizobiales

Organism: Rhizobiales
Source: RegPrecise 3
Regulator type: Transcription factor
Genomes: Bradyrhizobium japonicum USDA 110 (9 genes); Bradyrhizobium sp. BTAi1 (10 genes); Azorhizobium caulinodans ORS 571 (5 genes)
Most common sites: ACCGATACCATTTCGGCATCGAT, ATTGATGCTGATTTCGCATCGGT, ATTCATCTAAGGCATGTATCGAT, ATCAATCCAAAAACGGCATCGAT, ATCAATCTGCGTTCGGCATTGAT, ATCCATACCTGAATTGGATCGAT

Regulated gene orthologs, most conserved first:
- kdgD (5-dehydro-4-deoxyglucarate dehydratase (EC 4.2.1.41)): 3 of 3 genomes (blr5871, BBta_6487, AZC_2638)
- kgsD (Alpha-ketoglutaric semialdehyde dehydrogenase (EC 1.2.1.26)): 3 of 3 genomes (blr5873, BBta_6489, AZC_2637)
- garD (D-galactarate dehydratase (EC 4.2.1.42)): 3 of 3 genomes (blr5874, BBta_6490, AZC_2636)
- gulR (Predicted glucarate/galactarate utilization regulator, LysR family): 3 of 3 genomes (blr5870, BBta_6486, AZC_2639)
- gudP (D-glucarate permease / D-galactarate permease): 3 of 3 genomes (blr5869, BBta_6485, AZC_2640)
- uxuF (Predicted uronate lactonase, PF10282 family): 2 of 3 genomes (blr0368, BBta_6297)
- gudD (Glucarate dehydratase (EC 4.2.1.40)): 2 of 3 genomes (blr5872, BBta_6488)
- uxuP2 (Predicted glucuronate /galacturonate TRAP-type transporter, periplasmic component): 1 of 3 genomes (bll6551)
- uxuQM (Predicted glucuronate /galacturonate TRAP-type transporter, small permease component / large permease component): 1 of 3 genomes (bll6550)
- uxuP (Predicted glucuronate /galacturonate TRAP-type transporter, periplasmic component): 1 of 3 genomes (BBta_0128)
- uxuQ (Predicted glucuronate /galacturonate TRAP-type transporter, small permease component): 1 of 3 genomes (BBta_0129)
- uxuM (Predicted glucuronate /galacturonate TRAP-type transporter, large permease component): 1 of 3 genomes (BBta_0130)

Biological process: Glucarate utilization; Galactarate utilization
Regulator family: LysR
